BRAP
Type: protein
Organism: Homo sapiens
Identifier: Q7Z569
Protein name: BRCA1-associated protein

Curated causal relations that act on it:
1. USP15 (Ubiquitin carboxyl-terminal hydrolase 15) stabilizes BRAP by deubiquitination.
  Evidence (PMID 23105109; Homo sapiens, HEK-293 cell): Here we report on a novel interaction between the E3 ligase BRAP (also referred to as IMP), a negative regulator of the MAPK scaffold protein KSR, and two closely related deubiquitylases, USP15 and USP4. USP15 as well as USP4 oppose the autoubiquitylation of BRAP, whereas BRAP promotes the ubiquitylation of USP15.
2. USP4 (Ubiquitin carboxyl-terminal hydrolase 4) stabilizes BRAP by deubiquitination.
  Evidence (PMID 23105109; Homo sapiens, HEK-293 cell): Here we report on a novel interaction between the E3 ligase BRAP (also referred to as IMP), a negative regulator of the MAPK scaffold protein KSR, and two closely related deubiquitylases, USP15 and USP4. USP15 as well as USP4 oppose the autoubiquitylation of BRAP, whereas BRAP promotes the ubiquitylation of USP15.
3. Ub:E2 (complex: E2 conjugating enzyme, Ubiquitin) up-regulates the activity of BRAP by ubiquitination.
  Evidence (PMID 34199813; Homo sapiens): The ubiquitination process is mediated sequentially by three classes of enzymes consisting of a Ub-activating enzyme E1, a Ub-conjugating enzyme E2, and a Ub ligase E3. Ub is first activated by E1 in an adenosine 5′-triphosphate (ATP)-dependent manner t
4. BRAP (BRCA1-associated protein) destabilizes BRAP by ubiquitination.
  Evidence (PMID 23105109; Homo sapiens, HEK-293 cell): Here we report on a novel interaction between the E3 ligase BRAP (also referred to as IMP), a negative regulator of the MAPK scaffold protein KSR, and two closely related deubiquitylases, USP15 and USP4. USP15 as well as USP4 oppose the autoubiquitylation of BRAP, whereas BRAP promotes the ubiquitylation of USP15.